thioglycerol
Homo sapiens, Comparative Toxicogenomics Database, MeSH C009465

Thioglycerol results in increased expression of mRNA:
- HMOX1 (PMID 26244607)

Effects on cell and tissue processes:
- thioglycerol inhibits the reaction [3-aminopyridine-2-carboxaldehyde thiosemicarbazone results in increased cell death], in MCF-7 Cells (PMID 25130544)
- thioglycerol inhibits the reaction [di-2-pyridylketone-4,4-dimethyl-3-thiosemicarbazone results in increased cell death], in MCF-7 Cells (PMID 25130544)
- thioglycerol inhibits the reaction [3-aminopyridine-2-carboxaldehyde thiosemicarbazone results in decreased cell population proliferation], in HL-60 Cells (PMID 25130544)
- thioglycerol inhibits the reaction [di-2-pyridylketone-4,4-dimethyl-3-thiosemicarbazone results in decreased cell population proliferation], in HL-60 Cells (PMID 25130544)
- thioglycerol results in decreased cell population proliferation, in HL-60 Cells (PMID 25130544)
